MNXR188078: NADH:ubiquinone oxidoreductase

Reaction: NADH (MNXM10) + ubiquinone-2 (MNXM723089) = ubiquinol-6 (MNXM5319) + NAD(+) (MNXM8)
Not balanced or not checked.
Compounds:
- NADH (MNXM10; chebi:57945), C21H27N7O14P2, charge -2, SMILES NC(=O)C1=CN([C@@H]2O[C@H](COP(=O)([O-])OP(=O)([O-])OC[C@H]3O[C@@H](N4C=NC5=C4N=CN=C5N)[C@H](O)[C@@H]3O)[C@@H](O)[C@H]2O)C=CC1
- ubiquinone-2 (MNXM723089; chebi:46372), C19H26O4, charge 0, SMILES COC1=C(OC)C(=O)C(C/C=C(\C)CCC=C(C)C)=C(C)C1=O
- ubiquinol-6 (MNXM5319; chebi:52970), C39H60O4, charge 0, SMILES COC1=C(O)C(C)=C(C/C=C(\C)CC/C=C(\C)CC/C=C(\C)CC/C=C(\C)CC/C=C(\C)CCC=C(C)C)C(O)=C1OC
- NAD(+) (MNXM8; chebi:57540), C21H26N7O14P2, charge -1, SMILES NC(=O)C1=CC=C[N+]([C@@H]2O[C@H](COP(=O)([O-])OP(=O)([O-])OC[C@H]3O[C@@H](N4C=NC5=C4N=CN=C5N)[C@H](O)[C@@H]3O)[C@@H](O)[C@H]2O)=C1
EC numbers: 1.6.5.3 (Transferred entry: 7.1.1.2); 1.6.5.8 (Transferred entry: 7.2.1.1); 1.6.5.9 (NADH:ubiquinone reductase (non-electrogenic))

The same reaction in each source database:
- ModelSEED rxn48570 (NADH:ubiquinone oxidoreductase; NADH Dehydrgenase; R02163): NAD + Ubiquinol-6 = NADH + H+ + Q
